MNXR125830: 5-Methylthio-5-deoxy-D-ribulose 1-phosphate dehydratase

Reaction: 5-methylsulfanyl-2,3-dioxopentyl phosphate (MNXM162358) + H2O (WATER) = 5-(methylsulfanyl)-D-ribulose 1-phosphate (MNXM737603)
Mass and charge balanced.
Compounds:
- 5-methylsulfanyl-2,3-dioxopentyl phosphate (MNXM162358; chebi:58828), C6H9O6PS, charge -2, SMILES CSCCC(=O)C(=O)COP(=O)([O-])[O-]
- H2O (WATER; mnx:WATER), H2O, charge 0, SMILES [H]O[H]
- 5-(methylsulfanyl)-D-ribulose 1-phosphate (MNXM737603; chebi:58548), C6H11O7PS, charge -2, SMILES CSC[C@@H](O)[C@@H](O)C(=O)COP(=O)([O-])[O-]
EC numbers: 4.2.1.109 (methylthioribulose 1-phosphate dehydratase)

The same reaction in each source database:
- BiGG MDRPD (5-Methylthio-5-deoxy-D-ribulose 1-phosphate dehydratase): H2O H2O + 2,3-diketo-5-methylthio-1-phosphopentane = 5-Methylthio-5-deoxy-D-ribulose 1-phosphate
- KEGG R07392 (S-methyl-5-thio-D-ribulose-1-phosphate hydro-lyase): S-Methyl-5-thio-D-ribulose 1-phosphate <=> 2,3-Diketo-5-methylthiopentyl-1-phosphate + H2O
- MetaCyc R145-RXN: S-methyl-5-thio-D-ribulose 1-phosphate => 5-(methylsulfanyl)-2,3-dioxopentyl 1-phosphate + H2O
- Rhea 15549: 5-(methylsulfanyl)-D-ribulose 1-phosphate = 5-methylsulfanyl-2,3-dioxopentyl phosphate + H2O
- ModelSEED rxn05104 (S-methyl-5-thio-D-ribulose-1-phosphate hydro-lyase; 1-PMT-ribulose dehydratase; 5-Methylthio-5-deoxy-D-ribulose 1-phosphate dehydratase; 5-Methylthio-5-deoxy-D-ribulose1-phosphatedehydratase; R07392; S-Methyl-5-thio-D-ribulose-1-phosphate hydro-lyase; S-methyl-5-thio-D-ribulose-1-phosphate 4-hydro-lyase [5-(methylthio)-2,3-dioxopentyl-phosphate-forming]; methylthioribulose 1-phosphate dehydratase): methylthioribulose-1-phosphate = H2O + 2,3-diketo5-methylthio-1-phosphopentane
- VMH MDRPD: 5-Methylthio-5-deoxy-D-ribulose 1-phosphate => Water + 2,3-diketo-5-methylthio-1-phosphopentane
